Exosomes from different mesenchymal stem cells mediate apoptosis in brain cells after cerebral ischemia-reperfusion injury
Exosomes: an innovative therapeutic target for cerebral ischemia-reperfusion injury. Yuan Yang, et al. Front Pharmacol. 2025;16(NA). PMC11979243, F3

Exosomes from different mesenchymal stem cells mediate apoptosis in brain cells after cerebral ischemia-reperfusion injury. Bone marrow mesenchymal stem cell exosomes inhibit neuronal apoptosis by targeting the DAPK2/Akt signaling pathway through miR-133a-3p. They also promote Sirt1 deubiquitination, which alleviates inflammation damage induced by cerebral ischemia-reperfusion injury through the lncRNA KLF3-AS1/KLF3-AS1/miR-206/USP22 pathway. They downregulate FOXO1 through miR-145 to inhibit neuronal apoptosis and reduce neuroinflammatory damage via the miR-223-3P/CysLT2R pathway. Mesenchymal stem cells also inhibit neuronal apoptosis through the miR-150-5p/TLR5 signaling pathway and suppress neuronal pyroptosis via the miR-193b-5p/AIM2 pathway. Exosomes that originate from mesenchymal stem cells in human umbilical cord blood mitigate cerebrovascular damage through the modulation of the miR-320/KLF5 signaling pathway. Adipose-derived mesenchymal stem cell exosomes exert neuroprotective effects by inhibiting ferroptosis through the miR-760-3p/CHAC1 pathway

Candidate Homo sapiens genes, from OCR of the figure and alias matching: USP22, FOXO1, DAPK2, SIRT1, MTOR, AIM2
